Mechanistic Pathway for Cyclization of 26
Studies Toward the Asymmetric Synthesis of the Right Part of the Mycalamides. H. Marlon Zhong, et al. J Org Chem. ;72(2):386-397. PMC2517629, S11
